# oxidoreductase AflY
KEGG ortholog K24858
Symbol: AFLY

[Reactions catalysed]
* Versicolorin B <=> Dihydrodemethylsterigmatocystin (R10480)
* Versicolorin A <=> 6-Demethylsterigmatocystin (R10481)

[Pathways]
* Aflatoxin biosynthesis (map00254)
* Metabolic pathways (map01100)
* Biosynthesis of secondary metabolites (map01110)

[Modules]
* Aflatoxin biosynthesis, malonyl-CoA => aflatoxin B1 (M00937)

[References]
* Ehrlich KC et al. An aflatoxin biosynthesis cluster gene encodes a novel oxidase required for conversion of versicolorin a to sterigmatocystin. Appl Environ Microbiol 71:8963-5 (2005) doi:10.1128/AEM.71.12.8963-8965.2005
